PI5P Regulates TP53 Acetylation

Organism: Homo sapiens
Source: Reactome R-HSA-6811555

Under conditions of cellular stress, nuclear levels of phosphatidylinositol-5-phosphate (PI5P) increase and, through interaction with ING2, result in nuclear retention/accumulation of ING2. ING2 binds TP53 (p53) and recruits histone acetyltransferase EP300 (p300) to TP53, leading to TP53 acetylation. Increased nuclear PI5P levels positively regulate TP53 acetylation (Ciruela et al. 2000, Gozani et al. 2003, Jones et al. 2006, Zou et al. 2007, Bultsma et al. 2010).
References, PMID: 16949365, 10698683, 12859901, 17940011, 20583997

Part of: Regulation of TP53 Activity through Acetylation

Steps, following the curated links (steps without a link are placed after those that make their inputs):

Reaction 1: TMEM55B translocates to the nucleus
TMEM55B (PIP4P1) [late endosome membrane] → TMEM55B (PIP4P1) [nucleoplasm]
Under conditions of cellular stress, TMEM55B (type I phosphatidylinositol 4,5-bisphosphate 4-phosphatase) translocates to the nucleus through an unknown mechanism (Zou et al. 2007).
References, PMID: 17940011
Followed by: step 2

Reaction 2: PI(4,5)P2 is dephosphorylated to PI5P by TMEM55B in the nucleus
PI(4,5)P2 + H2O → PI5P + Pi
Takes place in: nucleoplasm
Catalyst: TMEM55B (PIP4P1), phosphatidylinositol-4,5-bisphosphate 4-phosphatase activity (EC 3.1.3.78)
Translocation of TMEM55B (type I phosphatidylinositol 4,5-bisphosphate 4-phosphatase) to the nucleus under conditions of cellular stress leads to dephosphorylation of nuclear PI(4,5)P2 to PI5P, thus increasing the concentration of PI5P in the nucleus (Zou et al. 2007). PIP2 and its derivatives are not associated with nuclear envelope structures (Bornenkov et al. 1998) but localize to poorly defined subnuclear compartments called nuclear specks (reviewed by Barlow et al. 2010).
Where:
  PI(4,5)P2 = 1-phosphatidyl-1D-myo-inositol 4,5-bisphosphate(5-)
  PI5P = 1-phosphatidyl-1D-myo-inositol 5-phosphate(3-)
References, PMID: 19846310, 17940011, 9843587
Followed by: step 4

Reaction 3: PI5P is phosphorylated to PI(4,5)P2 by PIP4K2 dimers in the nucleus
PI5P + ATP → ADP + PI(4,5)P2
Takes place in: nucleoplasm
Catalyst: PIP4K2 dimers, 1-phosphatidylinositol-5-phosphate 4-kinase activity (EC 2.7.1.149)
In the nucleus, phosphatidylinositol 5-phosphate (PI5P) is phosphorylated to phosphatidylinositol 4,5-bisphosphate (PI(4,5)P2) mainly by phosphatidylinositol-5-phosphate 4-kinase type-2 beta (PIP4K2B). In the nucleus, PIP4K2B predominantly functions as a homodimer or a heterodimer with PIP4K2A. A low level of PIP4K2A homodimers can also be found in the nucleus. Nuclear localization of PIP4K2C has not been examined but is assumed to be possible, at least through formation of heterodimers with PIP4K2B (Ciruela et al. 2000, Jones et al. 2006, Bultsma et al. 2010). Under conditions of cellular stress, nuclear PIP4K2B can be phosphorylated by p38 MAP kinases, resulting in PIP4K2B inactivation. The putative p38 target site, serine residue S326 of PIP4K2B, is conserved in PIP4K2A, but the role and mechanism of p38-mediated regulation of PIP4K2 isoforms has not been studied in detail (Jones et al. 2006).
Where:
  PIP4K2 dimers = any of PIP4K2B:PIP4K2B, PIP4K2A:PIP4K2B, PIP4K2A:PIP4K2A, PIP4K2B:PIP4K2C, PIP4K2A:PIP4K2C, PIP4K2C:PIP4K2C
  PIP4K2B:PIP4K2B = complex of 2 PIP4K2B
  PIP4K2A:PIP4K2B = complex of PIP4K2B, PIP4K2A
  PIP4K2A:PIP4K2A = complex of 2 PIP4K2A
  PIP4K2B:PIP4K2C = complex of PIP4K2C, PIP4K2B
  PIP4K2A:PIP4K2C = complex of PIP4K2C, PIP4K2A
  PIP4K2C:PIP4K2C = complex of 2 PIP4K2C
References, PMID: 16949365, 10698683, 20583997

Reaction 4: ING2 binds PI5P
ING2 [nucleoplasm] + PI5P [nucleoplasm] → ING2:PI5P [nuclear envelope]
The PHD finger of ING2 binds phosphatidylinositol-5-phosphate (PI5P) (Gozani et al. 2003), which promotes nuclear retention of ING2 (Jones et al. 2006, Zou et al. 2007).
Where:
  ING2:PI5P = complex of ING2, PI5P
References, PMID: 16949365, 12859901, 17940011

Reaction 5: MAP2K6 phosphorylates PIP4K2B
PIP4K2B dimers + ATP → p-S326-PIP4K2B dimers + ADP
Takes place in: nucleoplasm
Catalyst: p-S207,T211-MAP2K6, protein serine/threonine kinase activity (EC 2.7.11.-)
Under conditions of cellular stress, such as increased level of reactive oxygen species, MAP2K6 (MKK6), and possibly other kinases of the p38 MAPK family, phosphorylates PIP4K2B at serine residue S326. Threonine residue T322 of PIP4K2B is also phosphorylated under stress conditions, but the responsible kinase is not known. MAP2K6 may also phosphorylate PIP4K2A, but not PIP4K2C (Kuene et al. 2012).
Where:
  PIP4K2B dimers = any of PIP4K2B:PIP4K2B, PIP4K2A:PIP4K2B, PIP4K2B:PIP4K2C
  p-S326-PIP4K2B dimers = any of PIP4K2A:p-S326-PIP4K2B, p-S326-PIP4K2B:p-S326-PIP4K2B, p-S326-PIP4K2B:PIP4K2C
  PIP4K2A:p-S326-PIP4K2B = complex of p-S326-PIP4K2B, PIP4K2A
  p-S326-PIP4K2B: with O-phospho-L-serine at 326
  p-S326-PIP4K2B:p-S326-PIP4K2B = complex of 2 p-S326-PIP4K2B
  p-S326-PIP4K2B:PIP4K2C = complex of PIP4K2C, p-S326-PIP4K2B
  p-S207,T211-MAP2K6: with O-phospho-L-serine at 207, O-phospho-L-threonine at 211
References, PMID: 23193159
Follows, from another pathway: Phosphorylated MKK3/MKK6 migrates to nucleus (in activated TAK1 mediates p38 MAPK activation)
Followed by: step 6

Reaction 6: PIN1 binds phosphorylated PIP4K2B
p-S326-PIP4K2B dimers + PIN1 → p-S326-PIP4K2B dimers:PIN1
Takes place in: nucleoplasm
Peptidyl-prolyl cis-trans isomerase PIN1 binds to PIP4K2B phosphorylated at serine residue S326. PIP4K2B is phosphorylated at S326 under conditions of cellular stress, such as increased level of reactive oxygen species (ROS). Phosphorylation of PIP4K2B at threonine residue T322 may also contribute to PIN1 binding. PIN1 induces conformational change of PIP4K2B, resulting in inactivation of PIP4K2B dimers. This enables increase of the nuclear PI5P levels. PI5P positively regulates expression of genes involved in neutralization of ROS (Keune et al. 2012).
Where:
  p-S326-PIP4K2B dimers:PIN1 = complex of p-S326-PIP4K2B dimers, PIN1
References, PMID: 23193159

Reaction 7: ING2 recruits EP300 to TP53
ING2 + p-S15,S20-TP53 Tetramer + EP300 → ING2:EP300:p-S15,S20-TP53 Tetramer
Takes place in: nucleoplasm
ING2 recruits histone acetyltransferase EP300 (p300) to TP53 (Padeux et al. 2005).
Where:
  p-S15,S20-TP53 Tetramer = complex of 4 p-S15,S20-TP53
  p-S15,S20-TP53: with O-phospho-L-serine at 20, O-phospho-L-serine at 15
  ING2:EP300:p-S15,S20-TP53 Tetramer = complex of ING2, p-S15,S20-TP53 Tetramer, EP300
References, PMID: 16024799
Follows, from another pathway: CHEK2 phosphorylates TP53 (in Stabilization of p53); CHEK1 phosphorylates TP53 (in G2/M DNA damage checkpoint); PLK3 phosphorylates TP53 (in Regulation of TP53 Activity through Phosphorylation)
Followed by: step 8

Reaction 8: ING2-bound EP300 acetylates TP53
ING2:EP300:p-S15,S20-TP53 Tetramer + 4 Ac-CoA → 4 CoA + ING2:EP300:Ac-K382,p-S15,S20-TP53 Tetramer
Takes place in: nucleoplasm
Catalyst: ING2:EP300:p-S15,S20-TP53 Tetramer, protein-lysine-acetyltransferase activity (active unit: EP300) (EC 2.3.1.48)
Activated by: PI5P
The histone acetyltransferase EP300 (p300), recruited to TP53 (p53) by ING2, acetylates TP53 on lysine residue K382, which may contribute to TP53-dependent apoptosis (Padeux et al. 2005). PI5P positively regulates TP53 acetylation (Zou et al. 2007), possibly by increasing the amount of ING2 in the nucleus (Gozani et al. 2003).
Where:
  Ac-CoA = acetyl-CoA(4-)
  CoA = coenzyme A(4-)
  ING2:EP300:Ac-K382,p-S15,S20-TP53 Tetramer = complex of ING2, Ac-K382,p-S15,S20-TP53 Tetramer, EP300
  Ac-K382,p-S15,S20-TP53 Tetramer = complex of 4 Ac-K382,p-S15,S20-TP53
  Ac-K382,p-S15,S20-TP53: with O-phospho-L-serine at 15, O-phospho-L-serine at 20, N6-acetyl-L-lysine at 382
References, PMID: 16024799, 12859901, 17940011

Members (9): EP300, ING2, MAP2K6, PIN1, PIP4K2A, PIP4K2B, PIP4K2C, PIP4P1, TP53